INIP (chromosome 9 open reading frame 80)
Signalling relations curated in SPIKE. Organism: Homo sapiens.

- Member of: IMS1 complex. (complex)